# GGA3
Type: protein
Organism: Homo sapiens
Identifier: Q9NZ52
Protein name: ADP-ribosylation factor-binding protein GGA3

Curated causal relations that act on it:
1. VPS18 (Vacuolar protein sorting-associated protein 18 homolog) down-regulates the activity of GGA3 by monoubiquitination at Lys258 (LFDQCENkRRTLFKL).
  Evidence (PMID 16996030; in vitro): Monoubiquitylation of GGA3 by hVPS18 regulates its ubiquitin-binding ability. By in vitro ubiquitylation assays, we have identified lysine 258 in the GAT domain as a major ubiquitylation site that resides adjacent to the ubiquitin-binding site. Furthermore, the GAT domain ubiquitylated by hVPS18 no longer binds to ubiquitin, indicating that ubiquitylation negatively regulates the ubiquitin-binding ability of the GAT domain. These results suggest that the ubiquitin binding and ubiquitylation of GGA3-GAT domain are mutually inseparable through a ubiquitin ligase activity of hVPS18.